# DNA replication factor C complex, CTF18 variant
Organism: Saccharomyces cerevisiae S288C
Complex Portal accession: CPX-1731
Also called: Ctf18-replication factor C complex; Ctf18 cohesion establishment complex; Ctf18 RFC-like complex

DNA-dependent ATPase clamp-loader/unloader complex required for efficient establishment of chromosome cohesion during S-phase and may load or unload POL30/PCNA. During a clamp loading circle, the RFC:clamp complex binds to DNA and the recognition of the double-stranded/single-stranded junction stimulates ATP hydrolysis by RFC. The complex presumably provides bipartite ATP sites in which one subunit supplies a catalytic site for hydrolysis of ATP bound to the neighboring subunit. Dissociation of RFC from the clamp leaves the clamp encircling DNA.

Properties: RFC consists of five subunits in a spiral arrangement, each subunit being AAA+ family proteins, and the complex contains four ATP sites located at subunit interfaces. A cavity exists in the center of this protein spiral that accommodates double-stranded DNA. Conserved polar and positively charged residues line the cavity and interact with DNA. There is a gap between two subunits, RFC1 and RFC5, which may provide an exit path for single-stranded DNA from the central cavity however the highly CTF18 subunit has a beta-hairpin motif that reaches across RFC2 to interact with RFC5, thereby stabilizing the complex.. Loads PCNA onto the 3' end of a primer-template junctions. CHTF18-RFC's low loading activity is thought to be conferred by the high mobility of the ATPase module and the collar domain of CHTF18. However, DCC1 and CTF8 are thought to enable the loader to interact with POLE, increasing the local concentration of CHTF18-RFC at sites of leading strand synthesis.

Gene Ontology: Ctf18 RFC-like complex (GO:0031390); mitotic sister chromatid cohesion (GO:0007064); DNA binding (GO:0003677)

Components:
1. DCC1 (Sister chromatid cohesion protein DCC1, UniProt P25559)
2. RFC5 (Replication factor C subunit 5, UniProt P38251)
3. RFC3 (Replication factor C subunit 3, UniProt P38629)
4. CTF8 (Chromosome transmission fidelity protein 8, UniProt P38877)
5. RFC4 (Replication factor C subunit 4, UniProt P40339)
6. RFC2 (Replication factor C subunit 2, UniProt P40348)
7. CTF18 (Chromosome transmission fidelity protein 18, UniProt P49956)

PDB structures: 5msm, 5OKC
Evidence: physical interaction evidence used in manual assertion (ECO:0000353); intact:EBI-963534
References: PMID 11389843, PMID 28188145, PMID 29225079